Ma2007_HumanMetabol_woEnergy (BioModels MODEL2021729243) (part 6 of 11)

Publication: PMID 17882155

365. R03849: 11beta-Hydroxyprogesterone => Corticosterone
366. R04676: 17alpha,20alpha-Dihydroxycholesterol => 17alpha-Hydroxypregnenolone
367. R04853: 20alpha-Hydroxycholesterol => 17alpha,20alpha-Dihydroxycholesterol
368. R04854: 20alpha-Hydroxycholesterol => 20alpha,22beta-Dihydroxycholesterol
369. R03933: 20alpha,22beta-Dihydroxycholesterol => Pregnenolone
370. R04855: 22beta-Hydroxycholesterol => 20alpha,22beta-Dihydroxycholesterol
371. RE2764: 18-Hydroxycortisol => 18-Oxocortisol
372. RE3255: 19-Hydroxydeoxycorticosterone => 19-oxo-deoxycorticosterone
373. RE3253: 19-oxo-deoxycorticosterone => 19-oic-deoxycorticosterone
374. RE1099: 17alpha-hydroxypregnenolone sulfate <=> 17alpha-Hydroxypregnenolone
375. RE1100: cholesterol sulfate <=> Cholesterol
376. RE3207: cholesterol sulfate <=> Cholesterol
377. RE1135: pregnenolone sulfate <=> Pregnenolone
378. RE2947: pregnenolone sulfate <=> Pregnenolone
379. RE3212: 11-desoxycorticosterone sulfate <=> 11-Deoxycorticosterone
380. RE2854: docosahexaenoate <=> 8-peroxy-docosahexaenoate
381. RE2848: docosahexaenoate <=> 11-peroxy-docosahexaenoate
382. RE2849: docosahexaenoate <=> 7-peroxy-docosahexaenoate
383. RE2850: docosahexaenoate <=> 14-peroxy-docosahexaenoate (CE6429)
384. RE2852: docosahexaenoate <=> 10-peroxy-docosahexaenoate
385. RE2851: docosahexaenoate <=> 17-peroxy-docosahexaenoate
386. RE2853: docosahexaenoate <=> 16-peroxy-docosahexaenoate
387. RE2856: docosahexaenoate => 4-hydroperoxy-H4-neuroprostane
388. RE2857: docosahexaenoate => 7-hydroperoxy-H4-neuroprostane
389. RE2859: docosahexaenoate => 11-hydroperoxy-H4-neuroprostane
390. RE2858: docosahexaenoate => 10-hydroperoxy-H4-neuroprostane
391. RE2861: docosahexaenoate => 13-hydroperoxy-H4-neuroprostane
392. RE2863: docosahexaenoate => 17-hydroperoxy-H4-neuroprostane
393. RE2862: docosahexaenoate => 20-hydroperoxy-H4-neuroprostane
394. RE2860: 10-peroxy-docosahexaenoate => 14-hydroperoxy-H4-neuroprostane
395. RE2865: 4-hydroperoxy-H4-neuroprostane <=> 4-hydroxy-E4-neuroprostane
396. RE2864: 4-hydroperoxy-H4-neuroprostane <=> 4-hydroxy-D4-neuroprostane
397. RE2866: 7-hydroperoxy-H4-neuroprostane <=> 7-hydroxy-E4-neuroprostane
398. RE2867: 7-hydroperoxy-H4-neuroprostane <=> 7-hydroxy-D4-neuroprostane
399. RE2868: 11-hydroperoxy-H4-neuroprostane <=> 11-hydroxy-E4-neuroprostane
400. RE2869: 11-hydroperoxy-H4-neuroprostane <=> 11-hydroxy-D4-neuroprostane
401. RE2870: 10-hydroperoxy-H4-neuroprostane <=> 10-hydroxy-E4-neuroprostane
402. RE2871: 10-hydroperoxy-H4-neuroprostane <=> 10-hydroxy-D4-neuroprostane
403. RE2872: 14-hydroperoxy-H4-neuroprostane <=> 14-hydroxy-E4-neuroprostane
404. RE2873: 14-hydroperoxy-H4-neuroprostane <=> 14-hydroxy-D4-neuroprostane
405. RE2874: 13-hydroperoxy-H4-neuroprostane <=> 13-hydroxy-E4-neuroprostane
406. RE2875: 13-hydroperoxy-H4-neuroprostane <=> 13-hydroxy-D4-neuroprostane
407. RE2876: 17-hydroperoxy-H4-neuroprostane <=> 17-hydroxy-E4-neuroprostane
408. RE2877: 17-hydroperoxy-H4-neuroprostane <=> 17-hydroxy-D4-neuroprostane
409. RE2880: 20-hydroperoxy-H4-neuroprostane <=> 20-hydroxy-E4-neuroprostane
410. RE2878: 20-hydroperoxy-H4-neuroprostane <=> 20-hydroxy-D4-neuroprostane
411. R01624: Acetyl-CoA + Acyl-carrier protein => Acetyl-[acyl-carrier protein]
412. R04386: Acetyl-CoA + Carboxybiotin-carboxyl-carrier protein => Malonyl-CoA + Holo-[carboxylase]
413. R00742: Acetyl-CoA => Malonyl-CoA
414. R01626: Malonyl-CoA + Malonyl-CoA => Malonyl-[acyl-carrier protein]
415. RE0580: Malonyl-CoA + Palmitoyl-CoA => 3-oxooctadecanoyl-CoA
416. RE0565: Malonyl-CoA + Stearoyl-CoA => 3-oxoeicosanoyl-CoA
417. RE3224: Malonyl-CoA + Oleoyl-CoA => 3-oxo-11-cis-eicosenoyl-CoA
418. RE0569: Malonyl-CoA + Eicosanoyl-CoA => 3-oxodocosanoyl-CoA
419. RE3241: Malonyl-CoA + palmitoleoyl-CoA => 3-oxo-cis-9-octadecenoyl-CoA
420. RE0573: Malonyl-CoA + docosanoyl-CoA => 3-oxotetracosanoyl-CoA
421. RE3225: Malonyl-CoA + 11-cis-eicosenoyl-CoA => 3-oxo-13cis-docosenoyl-CoA
422. RE3226: Malonyl-CoA + cis-13-docosenoyl-CoA => 3-oxo-cis-15-tetracosaenoyl-CoA
423. RE3246: Palmitoyl-CoA => palmitoleoyl-CoA
424. RN0034: Hexadecanoic acid <=> Palmitoyl-CoA
425. RE3240: Stearoyl-CoA => Oleoyl-CoA
426. RE0344: Stearoyl-CoA <=> Octadecanoic acid
427. RE3245: Oleoyl-CoA <=> (9Z)-Octadecenoic acid
428. RE0577: Eicosanoyl-CoA <=> arachidate
429. R04355: Acetyl-[acyl-carrier protein] + Malonyl-[acyl-carrier protein] => Acetoacetyl-[acp]
430. R04428: (3R)-3-Hydroxybutanoyl-[acyl-carrier protein] <=> But-2-enoyl-[acyl-carrier protein]
431. R04533: (3R)-3-Hydroxybutanoyl-[acyl-carrier protein] <=> Acetoacetyl-[acp]
432. R04534: (3R)-3-Hydroxydecanoyl-[acyl-carrier protein] <=> 3-Oxodecanoyl-[acp]
433. R04535: (3R)-3-Hydroxydecanoyl-[acyl-carrier protein] <=> trans-Dec-2-enoyl-[acp]
434. R04536: (3R)-3-Hydroxyoctanoyl-[acyl-carrier protein] <=> 3-Oxooctanoyl-[acp]
435. R04537: (3R)-3-Hydroxyoctanoyl-[acyl-carrier protein] <=> trans-Oct-2-enoyl-[acp]
436. R04543: (3R)-3-Hydroxypalmitoyl-[acyl-carrier protein] <=> 3-Oxohexadecanoyl-[acp]
437. R04544: (3R)-3-Hydroxypalmitoyl-[acyl-carrier protein] <=> trans-Hexadec-2-enoyl-[acp]
438. R04566: (3R)-3-Hydroxytetradecanoyl-[acyl-carrier protein] <=> 3-Oxotetradecanoyl-[acp]
439. R04568: (3R)-3-Hydroxytetradecanoyl-[acyl-carrier protein] <=> trans-Tetradec-2-enoyl-[acp]
440. R04726: Dodecanoyl-[acyl-carrier protein] + Malonyl-[acyl-carrier protein] => 3-Oxotetradecanoyl-[acp]
441. RE1575: Dodecanoyl-[acyl-carrier protein] <=> Acyl-carrier protein + Dodecanoic acid
442. R04725: Dodecanoyl-[acyl-carrier protein] <=> trans-Dodec-2-enoyl-[acp]
443. R04952: Butyryl-[acp] + Malonyl-[acyl-carrier protein] => 3-Oxohexanoyl-[acp]
444. R04430: Butyryl-[acp] <=> But-2-enoyl-[acyl-carrier protein]
445. R04953: (R)-3-Hydroxyhexanoyl-[acp] <=> 3-Oxohexanoyl-[acp]
446. R04954: (R)-3-Hydroxyhexanoyl-[acp] <=> trans-Hex-2-enoyl-[acp]
447. R04957: Hexanoyl-[acp] + Malonyl-[acyl-carrier protein] => 3-Oxooctanoyl-[acp]
448. R04956: Hexanoyl-[acp] <=> trans-Hex-2-enoyl-[acp]
449. R04960: Octanoyl-[acp] + Malonyl-[acyl-carrier protein] => 3-Oxodecanoyl-[acp]
450. R04959: Octanoyl-[acp] <=> trans-Oct-2-enoyl-[acp]
451. R04963: Decanoyl-[acp] + Malonyl-[acyl-carrier protein] => 3-Oxododecanoyl-[acp]
452. R04962: Decanoyl-[acp] <=> trans-Dec-2-enoyl-[acp]
453. R04964: (R)-3-Hydroxydodecanoyl-[acp] <=> 3-Oxododecanoyl-[acp]
454. R04965: (R)-3-Hydroxydodecanoyl-[acp] <=> trans-Dodec-2-enoyl-[acp]
455. R04968: Tetradecanoyl-[acp] + Malonyl-[acyl-carrier protein] => 3-Oxohexadecanoyl-[acp]
456. RE1576: Tetradecanoyl-[acp] <=> Acyl-carrier protein + Tetradecanoic acid
457. R04967: Tetradecanoyl-[acp] <=> trans-Tetradec-2-enoyl-[acp]
458. R01706: Hexadecanoyl-[acp] => Hexadecanoic acid
459. R04970: Hexadecanoyl-[acp] <=> trans-Hexadec-2-enoyl-[acp]
460. R04385: Holo-[carboxylase] => Carboxybiotin-carboxyl-carrier protein
461. RE0572: trans-docos-2-enoyl-CoA <=> docosanoyl-CoA
462. RE0568: trans-eicos-2-enoyl-CoA <=> Eicosanoyl-CoA
463. RE0583: trans-octadec-2-enoyl-CoA <=> Stearoyl-CoA
464. RE0576: trans-tetracos-2-enoyl-CoA <=> tetracosanoyl-CoA
465. RE0571: 3-hydroxydocosanoyl-CoA <=> trans-docos-2-enoyl-CoA
466. RE0567: 3-hydroxyeicosanoyl-CoA <=> trans-eicos-2-enoyl-CoA
467. RE0582: 3-hydroxyoctadecanoyl-CoA <=> trans-octadec-2-enoyl-CoA
468. RE0575: 3-hydroxytetracosanoyl-CoA <=> trans-tetracos-2-enoyl-CoA
469. RE0570: 3-oxodocosanoyl-CoA <=> 3-hydroxydocosanoyl-CoA
470. RE0566: 3-oxoeicosanoyl-CoA <=> 3-hydroxyeicosanoyl-CoA
471. RE0581: 3-oxooctadecanoyl-CoA <=> 3-hydroxyoctadecanoyl-CoA
472. RE0574: 3-oxotetracosanoyl-CoA <=> 3-hydroxytetracosanoyl-CoA
473. RE0578: docosanoyl-CoA <=> Docosanoic acid
474. RE0579: tetracosanoyl-CoA <=> lignocerate
475. RE3227: 3-oxo-11-cis-eicosenoyl-CoA <=> 3(S)-hydroxy-11-cis-eicosenoyl-CoA
476. RE3228: 3(S)-hydroxy-11-cis-eicosenoyl-CoA <=> trans,cis-2,11-eicosadienoyl-CoA
477. RE3229: trans,cis-2,11-eicosadienoyl-CoA <=> 11-cis-eicosenoyl-CoA
478. RE3238: 11-cis-eicosenoyl-CoA <=> 11-cis-eicosenoate
479. RE3230: 3-oxo-13cis-docosenoyl-CoA <=> 3(S)-hydroxy-13cis-docosenoyl-CoA
480. RE3231: 3(S)-hydroxy-13cis-docosenoyl-CoA <=> trans,cis-2,13-docosadienoyl-CoA
481. RE3232: trans,cis-2,13-docosadienoyl-CoA <=> cis-13-docosenoyl-CoA
482. RE3239: cis-13-docosenoyl-CoA <=> 13-docosenoate
483. RE3234: 3-oxo-cis-15-tetracosaenoyl-CoA <=> 3(S)-hydroxy-cis-15-tetracosaenoyl-CoA
484. RE3235: 3(S)-hydroxy-cis-15-tetracosaenoyl-CoA <=> trans,cis-2,15-tetracosadienoyl-CoA
485. RE3236: trans,cis-2,15-tetracosadienoyl-CoA <=> cis-15-tetracosenoyl-CoA
486. RE3237: cis-15-tetracosenoyl-CoA <=> 15-tetracosenoate
487. RE3242: 3-oxo-cis-9-octadecenoyl-CoA <=> 3(S)-hydroxy-cis-9-octadecenoyl-CoA
488. RE3243: 3(S)-hydroxy-cis-9-octadecenoyl-CoA <=> trans,cis-2,9-octadecadienoyl-CoA
489. RE3244: trans,cis-2,9-octadecadienoyl-CoA <=> Oleoyl-CoA
490. RE3190: 3-oxo-(2S)-methylisocapryloyl-CoA <=> 4-methyl-pentanoyl-CoA
491. RE3195: 2(S),6-dimethyl-heptanoyl-CoA <=> 2(R),6-dimethyl-heptanoyl-CoA
492. RE3185: 2(S),6-dimethyl-heptanoyl-CoA <=> 2,6-dimethyl-trans-2-heptenoyl-CoA
493. RE3193: 2,6-dimethyl-trans-2-heptenoyl-CoA <=> 3(S)-hydroxy-2(S),6-dimethyl-heptanoyl-CoA
494. RE3178: 3(S)-hydroxy-2(S),6-dimethyl-heptanoyl-CoA <=> 3-oxo-(2S)-methylisocapryloyl-CoA
495. RE3177: 3(S)-hydroxy-4(R),8-dimethyl-nonanoyl-CoA <=> 3-oxo-4(R),8-dimethyl-nonanoyl-CoA
496. RE3179: 3(S)-hydroxy-4-methyl-pentanoyl-CoA <=> 3-oxo-4-methyl-pentanoyl-CoA
497. RE3189: 3-oxo-4(R),8-dimethyl-nonanoyl-CoA <=> 2(R),6-dimethyl-heptanoyl-CoA
498. RE3191: 3-oxo-4-methyl-pentanoyl-CoA <=> 2-Methylpropanoyl-CoA
499. RE3184: 4(R),8-dimethyl-nonanoyl-CoA <=> 4(R),8-dimethyl-trans-2-nonenoyl-CoA
500. RE3192: 4(R),8-dimethyl-trans-2-nonenoyl-CoA <=> 3(S)-hydroxy-4(R),8-dimethyl-nonanoyl-CoA
501. RE3194: 4-methyl-trans-2-pentenoyl-CoA <=> 3(S)-hydroxy-4-methyl-pentanoyl-CoA
502. RE3186: 4-methyl-pentanoyl-CoA <=> 4-methyl-trans-2-pentenoyl-CoA
503. RE1514: Linoleate <=> Linoleoyl-CoA
504. RE1516: Linoleoyl-CoA <=> trans,cis,cis-2,9,12-octadecatrienoyl-CoA
505. RE0511: 3-cis-Dodecenoyl-CoA <=> trans-Dec-2-enoyl-CoA
506. RE1520: trans,cis-Lauro-2,6-dienoyl-CoA <=> (3S)-3-hydroxydodec-cis-6-enoyl-CoA
507. RE1573: cis,cis-3,6-Dodecadienoyl-CoA <=> trans,cis-Lauro-2,6-dienoyl-CoA
508. RE1534: 3-oxolaur-6-cis-enoyl-CoA <=> cis-deca-4-enoyl-CoA
509. RE1531: 3-oxolinoleoyl-CoA <=> cis,cis-palmito-7,10-dienoyl-CoA
510. RE1518: cis,cis-myristo-5,8-dienoyl-CoA <=> trans-2-cis,cis-5,8-tetradecatrienoyl-CoA
511. RE1517: cis,cis-palmito-7,10-dienoyl-CoA <=> trans,cis,cis-2,7,10-hexadecatrienoyl-CoA
512. RE1526: 3(S)-hydroxy-5Z,8Z-tetradecadienoyl-CoA <=> 3-oxo-cis,cis-5,8-tetradecadienoyl-CoA
513. RE1525: (3S)-3-hydroxy-cis,cis-palmito-7,10-dienoyl-CoA <=> 3-oxo-cis,cis-7,10-hexadecadienoyl-CoA
514. RE1527: (3S)-3-hydroxydodec-cis-6-enoyl-CoA <=> 3-oxolaur-6-cis-enoyl-CoA
515. RE0512: (3S)-3-hydroxylinoleoyl-CoA <=> 3-oxolinoleoyl-CoA
516. RE1532: 3-oxo-cis,cis-7,10-hexadecadienoyl-CoA <=> cis,cis-myristo-5,8-dienoyl-CoA
517. RE1533: 3-oxo-cis,cis-5,8-tetradecadienoyl-CoA <=> cis,cis-3,6-Dodecadienoyl-CoA
518. RE1519: cis-deca-4-enoyl-CoA <=> trans,cis-deca-2,4-dienoyl-CoA
519. RE1521: trans-2-cis,cis-5,8-tetradecatrienoyl-CoA <=> 3(S)-hydroxy-5Z,8Z-tetradecadienoyl-CoA
520. RE1522: trans,cis,cis-2,7,10-hexadecatrienoyl-CoA <=> (3S)-3-hydroxy-cis,cis-palmito-7,10-dienoyl-CoA
521. RE1523: trans,cis,cis-2,9,12-octadecatrienoyl-CoA <=> (3S)-3-hydroxylinoleoyl-CoA
522. RE1535: trans,cis-deca-2,4-dienoyl-CoA <=> 3-cis-Dodecenoyl-CoA
523. RE0446: alpha-Maltose => alpha-D-Glucose
524. RE0905: Maltotriose <=> alpha-Maltose
525. RE0935: Maltohexaose <=> maltopentaose
526. RE0915: Maltotetraose <=> Maltotriose
527. RE0926: maltopentaose <=> Maltotetraose
528. RE0944: maltoheptaose <=> Maltohexaose
529. RE0951: maltononaose <=> maltoheptaose
530. RE0958: maltodecaose <=> maltononaose
531. R00866: D-Fructose => D-Fructose 1-phosphate
532. R00867: D-Fructose => beta-D-Fructose 6-phosphate
533. RE2783: D-Fructose <=> fructose 3-phosphate
534. R00888: GDPmannose => GDP-4-dehydro-6-deoxy-D-mannose
535. R01326: D-Mannose => D-Mannose 6-phosphate
536. R01818: D-Mannose 6-phosphate <=> D-Mannose 1-phosphate
537. R01819: D-Mannose 6-phosphate <=> beta-D-Fructose 6-phosphate
538. R05692: GDP-L-fucose <=> GDP-4-dehydro-6-deoxy-D-mannose
539. R00762: D-Fructose 1,6-bisphosphate => D-Fructose 6-phosphate
540. R00883: D-Mannose 1-phosphate => GDPmannose
541. R00885: D-Mannose 1-phosphate => GDPmannose
542. RE1508: D-Mannose 1-phosphate <=> D-Mannose 1,6-bisphosphate
543. RE1342: D-Sorbitol <=> D-Glucose
544. R00875: D-Sorbitol <=> D-Fructose
545. R01787: D-Sorbitol <=> alpha-D-Glucose
546. RE2782: D-Sorbitol <=> sorbitol 3-phosphate
547. R03161: 6-Deoxy-L-galactose => L-Fucose 1-phosphate
548. R02568: D-Fructose 1-phosphate <=> D-Glyceraldehyde
549. R02071: D-Fructose 1-phosphate => beta-D-Fructose 1,6-bisphosphate
550. R07059: GDP-4-dehydro-6-deoxy-D-mannose <=> GDP-4-keto-6-L-deoxygalactose
551. R01951: L-Fucose 1-phosphate => GDP-L-fucose
552. R07060: GDP-4-keto-6-L-deoxygalactose <=> GDP-L-fucose
553. RE0864: 1-deoxy-1-(N6-lysino)-D-fructose <=> fructoselysine 3-phosphate
554. RE0875: fructoseglycine <=> fructoseglycine ketone 3-phosphate
555. R00955: UDPglucose + alpha-D-Galactose 1-phosphate <=> D-Glucose 1-phosphate + UDP-D-galactose
556. R00291: UDPglucose <=> UDP-D-galactose
557. R01205: UDP-D-galactose + N-Acetyl-D-glucosamine => N-Acetyllactosamine
558. R00503: UDP-D-galactose => Lactose
559. R01092: D-Galactose => alpha-D-Galactose 1-phosphate
560. R01093: D-Galactose <=> Galactitol
561. R01095: D-Galactose <=> Galactitol
562. R01100: Lactose => D-Glucose + D-Galactose
563. R01678: Lactose => alpha-D-Glucose + D-Galactose
564. R00502: alpha-D-Galactose 1-phosphate => UDP-D-galactose
565. R01103: Raffinose => D-Galactose + Sucrose
566. R03236: D-Tagatose 6-phosphate => D-Tagatose 1,6-bisphosphate
567. R03237: D-Tagatose 6-phosphate => D-Tagatose 1,6-bisphosphate
568. R03238: D-Tagatose 6-phosphate => D-Tagatose 1,6-bisphosphate
569. R03239: D-Tagatose 6-phosphate => D-Tagatose 1,6-bisphosphate
570. R03634: Stachyose => Raffinose + D-Galactose
571. R01679: Lactose 6-phosphate => Lactose
572. R02926: Melibiitol => D-Sorbitol + D-Galactose
573. R01329: Epimelibiose => D-Mannose + D-Galactose
574. R01104: 3-beta-D-Galactosyl-sn-glycerol => D-Galactose + Glycerol
575. R01101: Melibiose => D-Galactose + D-Glucose
576. R04783: 3-Ketolactose => 3-Keto-beta-D-galactose + beta-D-Glucose
577. R05549: D-Gal alpha 1->6D-Gal alpha 1->6D-Glucose => D-Galactose + Melibiose
578. R01105: Galactan => D-Galactose
579. R00857: Alcohol + sn-Glycerol 3-phosphate => Glycerophosphodiester
580. RE3510: sn-Glycerol 3-phosphate + 2-Amino-4-hydroxy-6-(D-erythro-1,2,3-trihydroxypropyl)-7,8- + fatty aldehyde => Tetrahydropteridine + 1-Alkyl-sn-glycero-3-phosphate
581. R00842: sn-Glycerol 3-phosphate <=> Glycerone phosphate
582. R00848: sn-Glycerol 3-phosphate <=> Glycerone phosphate
583. R00849: sn-Glycerol 3-phosphate <=> Glycerone phosphate
584. R00851: sn-Glycerol 3-phosphate => 1-Acyl-sn-glycerol 3-phosphate
585. R02617: sn-Glycerol 3-phosphate => 1-Acyl-sn-glycerol 3-phosphate
586. RE2816: sn-Glycerol 3-phosphate => Phosphatidylglycerophosphate
587. R01013: Glycerone phosphate => Acylglycerone phosphate
588. R01021: Choline => Choline phosphate
589. R01023: Choline => Acetylcholine
590. RE3507: Glycerol + 2-Amino-4-hydroxy-6-(D-erythro-1,2,3-trihydroxypropyl)-7,8- + fatty aldehyde => Tetrahydropteridine + alkylglycerol
591. R00847: Glycerol => sn-Glycerol 3-phosphate
592. R01350: Glycerol => Triacylglycerol
593. R01036: Glycerol <=> D-Glyceraldehyde
594. R01041: Glycerol <=> D-Glyceraldehyde
595. RE3299: Phosphatidylcholine + L-Serine <=> Choline + Phosphatidylserine
596. R02114: Phosphatidylcholine + Sterol <=> 1-Acyl-sn-glycero-3-phosphocholine + Steryl ester
597. RE2793: Phosphatidylcholine + 1-O-alk-1'-enyl-2-lyso-phosphatidylethanolamine <=> 1-lyso-2-alkyl-phosphatidylcholine + 1-O-1'-alkenyl-2-acyl-phosphatidylethanolamine
598. R01310: Phosphatidylcholine => Phosphatidate + Choline
599. R01315: Phosphatidylcholine => 1-Acyl-sn-glycero-3-phosphocholine
600. R05209: Diacylglycerol => Acylglycerol
601. R01011: Glycerone => Glycerone phosphate
602. RE3329: Cholesterol + Phosphatidylcholine <=> 2-Acyl-sn-glycero-3-phosphocholine + Cholesterol ester
603. RE3330: Cholesterol + Phosphatidylcholine <=> 1-acyl-2-lyso-phosphatidylcholine + Cholesterol ester
604. RE2800: Ethanolamine + alk-1-enyl-2-lyso-glycerophosphate <=> 1-O-alk-1'-enyl-2-lyso-phosphatidylethanolamine
605. R01468: Ethanolamine => Ethanolamine phosphate
606. RE3302: Lipopolysaccharide <=> 1-acyl-2-lyso-phosphatidylserine
607. RE1197: Phosphatidylglycerol => Cardiolipin
608. R06870: Ethanolamine phosphate <=> Ethanolamine
609. R02038: Ethanolamine phosphate => CDPethanolamine
610. RE3298: Phosphatidylethanolamine + L-Serine <=> Ethanolamine + Phosphatidylserine
611. RE3380: Phosphatidylethanolamine + 1-Organyl-2-lyso-sn-glycero-3-phosphocholine <=> 2-lyso-phosphatidylethanolamine + 1-alkyl-2-acyl-sn-glycero-3-phosphocholine
612. R02051: Phosphatidylethanolamine => Phosphatidate
613. R02056: Phosphatidylethanolamine => Phosphatidyl-N-methylethanolamine
614. R02053: Phosphatidylethanolamine => 1-Acyl-sn-glycero-3-phosphoethanolamine
615. R01799: Phosphatidate => CDPdiacylglycerol
616. R02239: Phosphatidate => 1,2-Diacyl-sn-glycerol
617. R02241: Phosphatidate => 1-Acyl-sn-glycerol 3-phosphate
618. RE3068: Phosphatidate <=> 1-Acyl-sn-glycerol 3-phosphate
619. RE3067: Phosphatidate <=> 2-Acyl-sn-glycerol 3-phosphate
620. R01369: Triacylglycerol => Diacylglycerol + Carboxylate
621. R02250: Triacylglycerol => 1,2-Diacyl-sn-glycerol
622. R02251: Triacylglycerol => 1,2-Diacyl-sn-glycerol
623. R01752: D-Glyceraldehyde <=> D-Glycerate
624. R06871: Choline phosphate <=> Choline
625. R01890: Choline phosphate => CDPcholine
626. R01321: 1,2-Diacyl-sn-glycerol => Phosphatidylcholine
627. RE3267: 1,2-Diacyl-sn-glycerol <=> Phosphatidylethanolamine
628. R02240: 1,2-Diacyl-sn-glycerol => Phosphatidate
629. R02687: 1,2-Diacyl-sn-glycerol => Acylglycerol
630. RE2965: 1,2-Diacyl-sn-glycerol <=> Acylglycerol
631. R02688: 1,2-Diacyl-sn-glycerol => 2-Acylglycerol
632. RE3516: sn-glycero-3-Phosphocholine + 2-Amino-4-hydroxy-6-(D-erythro-1,2,3-trihydroxypropyl)-7,8- + fatty aldehyde => Tetrahydropteridine + 1-Organyl-2-lyso-sn-glycero-3-phosphocholine
633. R01030: sn-glycero-3-Phosphocholine => Choline + sn-Glycerol 3-phosphate
634. R02760: 1-Acyl-sn-glycerol 3-phosphate => Phosphatidate
635. RE2805: Plasmenylcholine <=> alk-1-enyl-acylglycerol
636. R01470: sn-glycero-3-Phosphoethanolamine <=> Ethanolamine + sn-Glycerol 3-phosphate
637. RE0066: Phosphatidyl-N-methylethanolamine => Phosphatidyl-N-dimethylethanolamine
638. RE3045: 1-Alkyl-2-acetyl-sn-glycero-3-phosphate <=> 1-Alkyl-2-acetyl-sn-glycerol
639. R01351: Acylglycerol => Glycerol
640. R01026: Acetylcholine => Choline
641. R01352: 2-Acylglycerol => Glycerol
642. RE3303: Phosphatidylserine <=> Lipopolysaccharide
643. R02055: Phosphatidylserine => Phosphatidylethanolamine
644. RE3301: Phosphatidylserine <=> Phosphatidate + L-Serine
645. R04311: Acylglycerone phosphate + Long-chain alcohol <=> O-Alkylglycerone phosphate + Long-chain acid anion
646. RE2911: Acylglycerone phosphate <=> 1-Acyl-sn-glycerol 3-phosphate
647. RE2977: O-Alkylglycerone phosphate <=> 1-Alkyl-sn-glycero-3-phosphate
648. R04321: 1-Alkyl-2-acetyl-sn-glycerol => 1-Alkyl-2-acetyl-sn-glycero-3-phosphocholine
649. RE3467: 1-Alkyl-2-acetyl-sn-glycerol <=> alkylglycerol
650. RE2815: Phosphatidylglycerophosphate <=> Phosphatidylglycerol
651. RE3039: 1-Alkyl-sn-glycero-3-phosphate <=> 1-Alkyl-2-acetyl-sn-glycero-3-phosphate
652. RE2942: 1-Alkyl-sn-glycero-3-phosphate <=> 1-Alkyl-2-acyl-sn-glycero-3-phosphate
653. R02746: 1-Acyl-sn-glycero-3-phosphocholine => sn-glycero-3-Phosphocholine
654. R02747: 2-Acyl-sn-glycero-3-phosphocholine => sn-glycero-3-Phosphocholine
655. RE3511: Phosphatidyl-N-dimethylethanolamine => Phosphatidylcholine
656. RE3378: 1-Organyl-2-lyso-sn-glycero-3-phosphocholine <=> Choline + 1-Alkyl-sn-glycero-3-phosphate
657. RE3037: 1-Organyl-2-lyso-sn-glycero-3-phosphocholine <=> 1-Alkyl-2-acetyl-sn-glycero-3-phosphocholine
658. R03416: 1-Acyl-sn-glycero-3-phosphoethanolamine => sn-glycero-3-Phosphoethanolamine
659. RE3379: 1-Alkyl-2-acetyl-sn-glycero-3-phosphocholine <=> Choline phosphate + 1-Alkyl-2-acetyl-sn-glycerol
660. R04452: 1-Alkyl-2-acetyl-sn-glycero-3-phosphocholine => 1-Organyl-2-lyso-sn-glycero-3-phosphocholine + Acetate
661. R03616: 3-beta-D-Galactosyl-sn-glycerol => Glycerol
662. R03417: 2-Acyl-sn-glycero-3-phosphoethanolamine => sn-glycero-3-Phosphoethanolamine
663. RE2944: 1-Alkyl-2-acyl-sn-glycero-3-phosphate <=> 1-alkyl-2-acyl-sn-glycerol
664. R04470: Digalactosyl-diacylglycerol => 1,2-Diacyl-3-beta-D-galactosyl-sn-glycerol
665. R05378: 2-Deoxy-5-keto-D-gluconic acid 6-phosphate <=> 3-Oxopropanoate + Glycerone phosphate
666. RE3509: (R)-glycerol 1-acetate + 2-Amino-4-hydroxy-6-(D-erythro-1,2,3-trihydroxypropyl)-7,8- + fatty aldehyde => Tetrahydropteridine + 1-Alkyl-2-acetyl-sn-glycerol
667. RE2802: plasmenate <=> alk-1-enyl-2-lyso-glycerophosphate
668. RE2956: 1-alkyl-2-acyl-sn-glycerol <=> 1-alkyl (or alkenyl)-2-acyl-sn-glycero-3-phosphocholine
669. RE2964: 1-alkyl-2-acyl-sn-glycerol <=> alkylacylglycerophosphoethanolamine
670. RE2968: 1-alkyl-2-acyl-sn-glycerol <=> alkyldiacylglycerol
671. RE2791: 1-O-1'-alkenyl-2-acyl-phosphatidylethanolamine <=> 1-O-alk-1'-enyl-2-lyso-phosphatidylethanolamine
672. RE2970: alkylglycerol <=> 1-Alkyl-sn-glycero-3-phosphate
673. RE3517: fatty aldehyde <=> Fatty acid anion
674. RE2794: 1-O-alk-1'-enyl-2-lyso-phosphatidylethanolamine <=> Ethanolamine phosphate + alk-1-enyl-glycerol
675. RE2801: alk-1-enyl-2-lyso-glycerophosphate <=> alk-1-enyl-glycerol
676. RE2804: alk-1-enyl-acylglycerol <=> plasmenate
677. RE2790: plasmanylethanolamine <=> 1-O-1'-alkenyl-2-acyl-phosphatidylethanolamine
678. RE3305: 1-acyl-2-lyso-phosphatidylserine <=> Phosphatidylserine
679. RE3304: 1-acyl-2-lyso-phosphatidylserine <=> glycerophosphoserine
680. RE3024: 1-alkyl-2-acyl-sn-glycero-3-phosphocholine <=> 1-Organyl-2-lyso-sn-glycero-3-phosphocholine
681. RE2429: Glycine + 2-Methylpropanoyl-CoA <=> isobutyrylglycine
682. R03654: Glycine + tRNA(Gly) => Glycyl-tRNA(Gly)
683. R03425: Glycine + Lipoylprotein => S-Aminomethyldihydrolipoylprotein + CO2
684. R01221: Glycine => NH3
685. R00366: Glycine => Glyoxylate + NH3
686. R00367: Glycine => Sarcosine
687. R00371: Glycine => L-2-Amino-3-oxobutanoic acid
688. R03038: L-Alanine + tRNA(Ala) <=> L-Alanyl-tRNA
689. R00369: L-Alanine <=> Pyruvate
690. RE1473: L-Alanine <=> gama-L-glutamyl-L-alanine + Cys-Gly
691. RE2031: L-Alanine <=> N-acetyl-L-alanine
692. R00565: L-Arginine + Glycine <=> Guanidinoacetate
693. R03662: L-Serine + tRNA(Ser) => L-Seryl-tRNA(Ser)
694. R00220: L-Serine => Pyruvate
695. R00585: L-Serine <=> Hydroxypyruvate
696. R04125: Tetrahydrofolate => 5,10-Methylenetetrahydrofolate
697. R01025: Choline <=> Betaine aldehyde
698. R00945: 5,10-Methylenetetrahydrofolate + Glycine => Tetrahydrofolate + L-Serine
699. R00465: Glycolate <=> Glyoxylate
700. R00475: Glycolate => Glyoxylate
701. R00717: Glycolate <=> Glyoxylate
702. R01394: Hydroxypyruvate <=> 2-Hydroxy-3-oxopropanoate
703. R03663: L-Threonine + tRNA(Thr) => L-Threonyl-tRNA(Thr)
704. R00751: L-Threonine => Glycine
705. R01513: 3-Phospho-D-glycerate <=> 3-Phosphonooxypyruvate
706. R00610: Sarcosine => Glycine
707. R00611: Sarcosine => Glycine
708. R00704: (R)-Lactate <=> Pyruvate
709. R01388: D-Glycerate <=> Hydroxypyruvate
710. R01392: D-Glycerate <=> Hydroxypyruvate
711. R01514: D-Glycerate => 3-Phospho-D-glycerate
712. R01881: Creatine <=> Phosphocreatine
713. R02567: Betaine aldehyde <=> Betaine
714. R01883: Guanidinoacetate => Creatine
715. R02821: Betaine + L-Homocysteine => N,N-Dimethylglycine + L-Methionine
716. R02527: (R)-Lactaldehyde <=> Methylglyoxal
717. R01334: 2-Phosphoglycolate => Glycolate
718. R00582: O-Phospho-L-serine => L-Serine
719. R04173: O-Phospho-L-serine <=> 3-Phosphonooxypyruvate
720. R01565: N,N-Dimethylglycine <=> Sarcosine
721. RE2428: 2-Methylbutanoyl-CoA + Glycine <=> 2-methylbutyrylglycine
722. R02529: Aminoacetone => Methylglyoxal + NH3
723. RE2117: Arachidonyl-CoA + Glycine <=> N-arachidonoylglycine
724. RE2427: 3-Methylbutanoyl-CoA + Glycine <=> isovalerylglycine
725. R03815: Dihydrolipoylprotein <=> Lipoylprotein
726. RE2111: 3-Methylcrotonyl-CoA + Glycine <=> 3-methylcrotonoylglycine
727. R01736: (R)-S-Lactoylglutathione => (R)-Lactate
728. R02530: (R)-S-Lactoylglutathione <=> Methylglyoxal
729. RE1276: L-2-Amino-3-oxobutanoic acid <=> Aminoacetone
730. R06171: L-Allothreonine <=> Glycine
731. R05085: O-Phospho-4-hydroxy-L-threonine <=> 2-Oxo-3-hydroxy-4-phosphobutanoate
732. RE2642: N-acetyl-L-alanine <=> L-Alanine
733. R00200: ATP + Pyruvate => ADP + Phosphoenolpyruvate
734. R00209: Pyruvate => Acetyl-CoA
735. R00210: Pyruvate => Acetyl-CoA
736. R00344: Pyruvate => Oxaloacetate
737. R01699: Pyruvate => S-Acetyldihydrolipoamide
738. R02569: Acetyl-CoA + Dihydrolipoamide <=> S-Acetyldihydrolipoamide
739. R00227: Acetyl-CoA => Acetate
740. R00235: Acetate => Acetyl-CoA
741. R00316: Acetate => Acetyl adenylate
742. R00431: Oxaloacetate => Phosphoenolpyruvate
743. R00710: Acetaldehyde <=> Acetate
744. R00711: Acetaldehyde <=> Acetate
745. R00959: D-Glucose 1-phosphate <=> alpha-D-Glucose 6-phosphate
746. R01015: (2R)-2-Hydroxy-3-(phosphonooxy)-propanal <=> Glycerone phosphate
747. R01061: (2R)-2-Hydroxy-3-(phosphonooxy)-propanal <=> 3-Phospho-D-glyceroyl phosphate
748. R01063: (2R)-2-Hydroxy-3-(phosphonooxy)-propanal <=> 3-Phospho-D-glyceroyl phosphate
749. R00216: (S)-Malate => Pyruvate
750. R00214: (S)-Malate => Pyruvate + CO2
751. R00196: (S)-Lactate <=> Pyruvate
752. R00703: (S)-Lactate <=> Pyruvate
753. R01512: 3-Phospho-D-glycerate <=> 3-Phospho-D-glyceroyl phosphate
754. R01600: beta-D-Glucose => beta-D-Glucose 6-phosphate
755. R00317: Acetyl phosphate => Acetate
756. R01515: 3-Phospho-D-glyceroyl phosphate => 3-Phospho-D-glycerate
757. R01662: 3-Phospho-D-glyceroyl phosphate <=> 2,3-Bisphospho-D-glycerate
758. R01602: alpha-D-Glucose <=> beta-D-Glucose
759. R01786: alpha-D-Glucose => alpha-D-Glucose 6-phosphate
760. R00746: Ethanol <=> Acetaldehyde
761. R00754: Ethanol <=> Acetaldehyde
762. R01698: Dihydrolipoamide <=> Lipoamide
763. R00658: 2-Phospho-D-glycerate <=> Phosphoenolpyruvate
764. R01518: 2-Phospho-D-glycerate <=> 3-Phospho-D-glycerate
765. R02731: D-Fructose 2,6-bisphosphate => beta-D-Fructose 6-phosphate
766. R01788: alpha-D-Glucose 6-phosphate => alpha-D-Glucose
767. R02739: alpha-D-Glucose 6-phosphate <=> beta-D-Glucose 6-phosphate
768. R02740: alpha-D-Glucose 6-phosphate <=> beta-D-Fructose 6-phosphate
769. R00006: 2-Acetolactate => Pyruvate
770. R01516: 2,3-Bisphospho-D-glycerate => 3-Phospho-D-glycerate
771. RE0354: beta-D-Glucose 6-phosphate <=> beta-D-Glucose
772. R03321: beta-D-Glucose 6-phosphate <=> beta-D-Fructose 6-phosphate
773. R03270: 2-(alpha-Hydroxyethyl)thiamine diphosphate + Lipoamide => S-Acetyldihydrolipoamide + Thiamin diphosphate
774. R00014: 2-(alpha-Hydroxyethyl)thiamine diphosphate => Thiamin diphosphate + Pyruvate
775. R02732: beta-D-Fructose 6-phosphate => D-Fructose 2,6-bisphosphate
776. R04779: beta-D-Fructose 6-phosphate => beta-D-Fructose 1,6-bisphosphate
777. R01070: beta-D-Fructose 1,6-bisphosphate <=> Glycerone phosphate + (2R)-2-Hydroxy-3-(phosphonooxy)-propanal
778. R04780: beta-D-Fructose 1,6-bisphosphate => beta-D-Fructose 6-phosphate
779. R00236: Acetyl adenylate => Acetyl-CoA
780. R05111: UDP-D-galactose => UDP
781. R05116: CMP-N-acetylneuraminate => CMP
782. RE2722: beta-D-Galactosyl-1,4-beta-D-glucosylceramide => Lactosylceramide sulfate
783. R03488: beta-D-Galactosyl-1,4-beta-D-glucosylceramide => GM3
784. R03490: beta-D-Galactosyl-1,4-beta-D-glucosylceramide => GA2
785. RE2723: Lactosylceramide sulfate => ganglioside GA2 II3-sulfate
786. R04584: GM3 => N-Acetyl-D-galactosaminyl-(N-acetylneuraminyl)-D-galactosyl-D-
787. R04583: GM3 => GD3
788. R04586: N-Acetyl-D-galactosaminyl-(N-acetylneuraminyl)-D-galactosyl-D- <=> GM3
789. R04631: N-Acetyl-D-galactosaminyl-(N-acetylneuraminyl)-D-galactosyl-D- => D-Galactosyl-N-acetyl-D-galactosaminyl-(N-acetylneuraminyl)-D-
790. R04633: D-Galactosyl-N-acetyl-D-galactosaminyl-(N-acetylneuraminyl)-D- <=> N-Acetyl-D-galactosaminyl-(N-acetylneuraminyl)-D-galactosyl-D-
791. R04648: D-Galactosyl-N-acetyl-D-galactosaminyl-(N-acetylneuraminyl)-D- => N-Acetylneuraminyl-D-galactosyl-N-acetyl-D-galactosaminyl-(N-